AKAP19 (chromosome 2 open reading frame 88)
Signalling relations curated in SPIKE. Organism: Homo sapiens.

- Interacts with: PRKAR1A (Y2H) [PMID 16189514]